Mechanisms of translation regulation
Orchestrating Neural Development Through mRNA Translation Regulation. Brandon Rodrigue, et al. J Neurochem. 2025 Jun 12;169(6). PMC12163303, F2

Overview of mechanisms of translation regulation. Activation of extracellular receptors leads to increases in mitogen‐activated protein kinases/kinase‐interacting serine/threonine‐protein kinase 1/2 (MNK1/2) and mammalian target of rapamycin complex 1 (mTORC1) activity. MNK1/2 directly phosphorylates eukaryotic initiation factor 4E (eIF4E) to facilitate translation. mTORC1 phosphorylates both eIF4E binding proteins (4E‐BP) and P70 S6 kinase (P70/S6K), increasing both translation initiation and elongation rates. P70/S6K may also activate fragile X messenger ribonucleoprotein (FMRP), leading to stalling of the elongation process. In response to cellular stress, the integrated stress response pathway is activated and prevents translation initiation by blocking the association of eukaryotic initiation factor 2 (eIF2) with the Met‐tRNA. Created in BioRender https://BioRender.com/y21h691

Possible Homo sapiens genes, matched automatically to the figure's text: GRB2, PDK1, TSC1, TSC2, RHEB, EEF2, EEF2K
